Axonal growth inhibition (RHOA activation)

Organism: Homo sapiens
Source: Reactome R-HSA-193634; GO: negative regulation of axonogenesis (GO:0050771)

p75NTR can also form a receptor complex with the Nogo receptor (NgR). Such complexes mediates axonal outgrowth inhibitory signals of MDGIs (myelin-derived growth-inhibitors), such as Nogo66, myelin-associated glycoprotein (MAG), and oligodendrocyte myelin glycoprotein (OMGP).
Evidence (PubMed): 12951563

Parent pathway: p75NTR regulates axonogenesis

Steps in order:

(1) p75NTR interacts with the NOGO receptor
Reaction: RTN4R multimer + NGFR → NGFR:RTN4R
Takes place in: plasma membrane
The p75NTR extracellular domain interacts with NOGO receptor (NgR), a glycosyl phosphatidylinositol (GPI)-anchored protein present as a homomultimer at the cell surface. As NgR lacks an intracellular domain, it utilizes p75NTR as a co-receptor for intracellular signalling.
Where:
  NGFR:RTN4R = complex of RTN4R multimer, NGFR
Evidence (PubMed): 11201742
Leads to: step 2

(2) p75NTR:NgR complex interacts with the axonal inhibitor LINGO1
Reaction: NGFR:RTN4R + LINGO1 → NGFR:RTN4R:LINGO1
Takes place in: plasma membrane
The NgR1:p75NTR complex also interacts with LINGO1, a nervous system-specific transmembrane protein. LINGO1 is a potent axonal inhibitor of oligodendrocyte differentiation and myelination, and is regulated by NGF and its receptor TRKA .
Where:
  NGFR:RTN4R:LINGO1 = complex of NGFR:RTN4R, LINGO1
Evidence (PubMed): 14966521
Leads to: step 3

(3) Myelin components can interact with p75NTR:NgR:LINGO1
Reaction: RTN4,MAG,OMG + NGFR:RTN4R:LINGO1 → NGFR:RTN4R:LINGO1:RTN4,MAG,OMG
Takes place in: plasma membrane
A group of myelin components named MDGIs (myelin-derived growth-inhibitors), bind to NgR and inhibit neurite outgrowth. Examples of such components are NOGO, OMGP (oligodendrocyte myelin glycoprotein) and MAG (myelin-associated glycoprotein). The amino-terminal region of NgR, covering eight leucine-rich repeats (LRR) and the LRR carboxy-terminal domain (LRRCT) is sufficient to interact with MAG, OMGP and NOGO. Their binding to NgR enhances the NgR-p75 interaction.These inhibitors bind to a receptor complex made up of the NOGO receptor, NgR, and p75NTR. Such complexes then activate RHOA, thereby inhibiting axonal growth.
Where:
  RTN4,MAG,OMG = any of MAG, OMG, RTN4
  NGFR:RTN4R:LINGO1:RTN4,MAG,OMG = complex of RTN4,MAG,OMG, NGFR:RTN4R:LINGO1
Evidence (PubMed): 12426574

(4) The p75NTR:NgR:MDGI binds RHOA-GDI
Reaction: NGFR:RTN4R:LINGO1:RTN4,MAG,OMG + RHOA:GDP:ARHGDIA → RHOA:GDP:ARHGDIA:NGFR:RTN4R:LINGO1:RTN4,MAG,OMG
Takes place in: plasma membrane
In the presence of a myelin component (GMDI), such as MAG, NOGO or OMG, bound to a complex of the NOGO receptor (RTN4R, also known as NgR) and NGFR (p75NTR), binding of NGFR to ARHGDIA, a RHO-GDI, associated with RHOA:GDP, is strengthened (Yamashita and Tohyama 2003). The presence of LINGO1 in the complex of NGFR, RTN4R and MAG, NOGO or OMG is needed for NGFR-dependent activation of RHOA (Mi et al. 2004).
Where:
  RHOA:GDP:ARHGDIA = complex of ARHGDIA, RHOA:GDP
  RHOA:GDP = complex of GDP, RhoA
  RHOA:GDP:ARHGDIA:NGFR:RTN4R:LINGO1:RTN4,MAG,OMG = complex of NGFR:RTN4R:LINGO1:RTN4,MAG,OMG, RHOA:GDP:ARHGDIA
Evidence (PubMed): 12692556, 14966521
Leads to: step 5

(5) The p75NTR:NgR:MDGI complex reduces RHOA-GDI activity, displacing RHOA
Reaction: RHOA:GDP:ARHGDIA:NGFR:RTN4R:LINGO1:RTN4,MAG,OMG → ARHGDIA:NGFR:RTN4R:LINGO1:RTN4,MAG,OMG + RHOA:GDP
Takes place in: plasma membrane
In the presence of a myelin component (GMDI), such as MAG, NOGO or OMG, bound to a complex of the NOGO receptor (RTN4R, also known as NgR) and NGFR (p75NTR), binding of NGFR to ARHGDIA, a RHO-GDI, associated with RHOA:GDP, is strengthened (Yamashita and Tohyama 2003). The presence of LINGO1 in the complex of NGFR, RTN4R and MAG, NOGO or OMG is needed for NGFR-dependent activation of RHOA (Mi et al. 2004).
Where:
  ARHGDIA:NGFR:RTN4R:LINGO1:RTN4,MAG,OMG = complex of NGFR:RTN4R:LINGO1:RTN4,MAG,OMG, ARHGDIA
Evidence (PubMed): 12692556
Leads to: step 6

(6) RhoA is activated by nucleotide exchange and inhibits axonal growth
Reaction: RHOA:GDP → RHOA:GTP
Takes place in: plasma membrane
Enzyme or catalyst: MCF2 [cytosol], guanyl-nucleotide exchange factor activity
RHOA is activated by guanine nucleotide exchange factors (RhoGEFs), exchanging GDP for GTP. RHOA, activated following binding of MDGIs (RTN4, MAG or OMG) to the complex of NOGO receptor (RTN4R, also known as NgR) and NGFR (p75NTR), rigidifies the actin cytoskeleton, thereby inhibiting axonal elongation and causing growth cone collapse. MCF2 (Dbl) RHO GEF was used to demonstrate activation of RHOA downstream of NGFR and RTN4R-mediated sequestration of ARHGDIA, a RHO-GDI, but other RHO GEFs may also be involved in RHOA activation (Yamashita and Tohyama 2003).
Where:
  RHOA:GTP = complex of GTP, RhoA
Evidence (PubMed): 12692556

Members (8): ARHGDIA, LINGO1, MAG, MCF2, NGFR, OMG, RHOA, RTN4